Tempering Allorecognition to Induce Transplant Tolerance With Chemically Modified Apoptotic Donor Cells
Tempering Allorecognition to Induce Transplant Tolerance With Chemically Modified Apoptotic Donor Cells. D. P. McCarthy, et al. Am J Transplant. ;15(6):1475-1483. PMC4439351, F1

Innate immune responses are required for allo-ECDI-SP tolerance induction. The splenic marginal zone is the primary interface between the splenic non-lymphoid compartment and the lymphoid compartment. It is composed of B cells and macrophages important for capturing exogenous Ags and debris, which may be processed for subsequent presentation to T cells in T cell zones. For efficient tolerance, allo-ECDI-SP must be delivered () via i.v. administration. Once within the marginal sinus, the ECDI-SP rapidly degrade via apoptotic pathways (), with debris and cells recognized and rapidly taken up via scavenger receptors on MZMs and DCs either directly from the marginal zone sinus or via membrane transfer. The uptake of allo-ECDI-SP triggers the production and secretion of soluble mediators including IL-10 and TGF-β, which have multifarious functions including the regulation of costimulatory molecules, such as PD-L1, on APCs (). The immunoregulatory milieu provided by the MZM response to the apoptotic allo-ECDI-SP conditions DCs to present antigen to T cells in the context of low CD80/CD86 expression and increased PD-L1 expression, thereby favoring costimulation through the inhibitory receptors such as CTLA-4 and PD-1 (). T cells of the indirect allorecognition pathway recognizing cognate peptide/MHC ligands on host APCs undergo deletion in this context (), while T cells directly engaging peptide/MHC ligands on allo-ECDI-SP become anergic (). Regulatory T cells of the Foxp3+ lineage expand in the presence of TGF-β to inhibit further priming in the secondary lymphoid organs and effector responses in the transplanted tissue ().

Text mining of the figure suggests these Homo sapiens genes: TGFB2, TRB, IL10, TRA, CD86, TGFB1, CTLA4, CD274, TGFB3, CD80, TRD, PDCD1, TRG
